Leptin-mediated MTP regulation through long- (ObRb) and short- (ObRa) forms of leptin receptors
Leptin-mediated differential regulation of microsomal triglyceride transfer protein in the intestine and liver affects plasma lipids. Jahangir Iqbal, et al. J Biol Chem. 2020 Mar 27;295(13):4101-4113. PMC7105304, F10

Schematic diagram of leptin-mediated MTP regulation through long- (ObRb) and short- (ObRa) forms of leptin receptors. Leptin exerts its effects by binding to cell-surface receptors and activating its downstream signaling mediators. Upon binding to the long-form of leptin receptor (panel A), which is abundantly expressed in the enterocytes, leptin activates the receptor-associated JAK2 tyrosine kinase resulting in JAK2 autophosphorylation as well as the phosphorylation of tyrosine residue Tyr1138 of the receptor. pY1138 recruits STAT3, phosphorylates it resulting in the dimerization of phosphorylated STAT3 and translocation to the nucleus to mediate transcriptional events that result in decreased expression of MTP by unknown mechanisms. The short-form leptin receptor, which is ubiquitously expressed, lacks the cytoplasmic domain necessary for STAT3 signaling (panel B). Short-form leptin receptor in the liver may signal through the ERK-MAPK pathway to activate downstream signaling transcription factors that increase the expression of MTP.

Text mining of the figure suggests these Homo sapiens genes: STAT3, TF, JAK2
